Signaling of Wnt and calcium ions through MCOLN: CUR can activate Wnt signaling way by increasing the stability of Beta-cyclin, leading to its accumulation in the cytoplasm
Potential Protective Effects of Pungent Flavor Components in Neurodegenerative Diseases. Fangxin Guo, et al. Molecules. 2024 Dec;29(23). PMC11643850, F3

The signaling of Wnt and calcium ions through MCOLN: CUR can activate Wnt signaling way by increasing the stability of β-cyclin, leading to its accumulation in the cytoplasm. Following this, the Wnt signaling pathway triggers the activation of Wnt target genes within the nucleus, which ultimately contributes to neuroprotection. CUR also can facilitate the entry of calcium ions into the cell through MCOLN, activate TFEB, and the activated TFEB enters the nucleus, promoting the transcription of related genes.6. Nicotine

Automatic matches of the figure's words to Homo sapiens gene names (unchecked): APC, CTNNB1, TFEB, MYC
